Pathway figure: YAP/TAZ signaling and resistance to chemotherapy
Paper: YAP/TAZ Signaling and Resistance to Cancer Therapy. Chan Nguyen, et al. Trends Cancer. ;5(5):283-296. PMC6557283, F2
Possible Homo sapiens genes, matched automatically to the figure's text: CSF3, CSF1, CSF2, CXCL5, CXCR2
Possible Mus musculus genes, matched automatically to the figure's text: Targ1, Csf3, Csf1, Csf2, Cxcl5, Cxcr2

Caption: Multiple miRNAs are up- or down-regulated in response to various chemo drugs and induce chemo resistance by targeting different components of the Hippo pathway (MST1, SAV1, LATS2, MOB1, YAP) in various cancer types. Anti-microtubule treatment activates CDK1, which phosphorylates and promotes LATS binding to and inhibition of Pin1, an oncoprotein that induces taxane resistance in multiple malignancies. Furthermore, CDK1 directly phosphorylates and inhibits YAP/TAZ by disrupting their binding to TEADs and destabilizing TAZ, sensitizing tumor cells to anti-microtubule drugs. The transcriptional activity of YAP is further modulated by CBP/p300-mediated acetylation and SIRT1-mediated deacetylation in response to various chemo agents. YAP/TAZ induce the transcription of antiapoptotic proteins (Bcl-xL, IAP1, Survivin.) and ABC multi-drug transporters to promote tumor cell survival and drug efflux, respectively. In addition, CTGF and CYR61, two canonical transcription targets of YAP/TAZ, can act through integrin receptors to activate MAPK and NF-κB signaling to further boost chemotherapy resistance.
